NADPH repair (eukaryotes) (MetaCyc pathway; reactions matched in BKMS-react)

- NAD(P)H-hydrate epimerase (EC 5.1.99.6) [Homo sapiens NAXE; Mus musculus Naxe; Saccharomyces cerevisiae S288C NNR1; Escherichia coli K-12 nnr; Arabidopsis thaliana PPOX1]: (6R)-6beta-hydroxy-1,4,5,6-tetrahydronicotinamide-adenine dinucleotide phosphate = (6S)-6beta-hydroxy-1,4,5,6-tetrahydronicotinamide-adenine dinucleotide phosphate
   note: natural substrates
   ids: MetaCyc RXN-13142; BRENDA BR50342
- ATP-dependent NAD(P)H-hydrate dehydratase (EC 4.2.1.93) [Homo sapiens NAXD; Mus musculus Naxd; Saccharomyces cerevisiae S288C NNR2; Arabidopsis thaliana At5g19150]: ATP + (6S)-6beta-hydroxy-1,4,5,6-tetrahydronicotinamide-adenine dinucleotide phosphate = ADP + phosphate + NADPH
   note: natural substrates
   ids: MetaCyc RXN-13139; SABIO-RK 16105; BRENDA BR50326
- no enzyme assigned: NADPH + H2O = (R)-NADPHX
   note: natural substrates
   ids: MetaCyc RXN-20456
- no enzyme assigned: NADPH + H2O = (S)-NADPHX
   note: natural substrates
   ids: MetaCyc RXN-20457
Gene names in square brackets are Swiss-Prot proteins with that EC number.